Functional roles, each with the reactions it catalyses.

Phosphoserine phosphatase rsbX (EC 3.1.3.3)
  rxn00420: H2O + phosphoserine => Phosphate + L-Serine
  rxn02046: H2O + D-O-Phosphoserine => Phosphate + D-Serine

The SEED subsystem above is SigmaB stress responce regulation.
Class: Stress Response